Pathway figure: Therapeutic potential of RNA m(6)A in lung cancer
Paper: The therapeutic potential of RNA m(6)A in lung cancer. Jingran Yu, et al. Cell Commun Signal. 2024;22(NA). PMC11687105, F2
Automatic matches of the figure's words to Homo sapiens gene names (unchecked): TRPM7, DAPK2, AKT1, SLC7A11, HOXA1, EZH2, RAC3, SFRP2, MTOR, JUNB, PTEN, PINK1, DCP2, PLOD2, METTL3, METTL14, EIF4E2, DAPK3, H2AX, FRAS1, BRD4, METTL16, COL10A1, VIRMA, WTAP, PVT1, SOCS2, FOXM1, ALKBH5, TIMP3, UBE2C, TK1, IGF2BP1, IGF2BP3, TWIST1, HNRNPC, DLGAP5, IGF2BP2, CDC6, USP7, MZF1, E2F1, YTHDC2, NELL2, YTHDF1, FTO, FLT4, YTHDF2, G6PD, ATG12, HNRNPA2B1, AXIN1, ID3, KEAP1, TNS1, CYLD, SACK1D, AKR1C1

Caption: Deregulated RNA m(6)A signaling pathway network in lung cancer
